# GALNT4
Organism: Homo sapiens

Complexes listed under this subunit:
GALNT4 x2 [PDB; PDB:5nqa, PDB:6h0b]